(R)-camphor degradation in Pseudomonas putida (Arthrobacter siderocapsulatus)

Class: Terpene metabolism

Member: Putidaredoxin reductase CamA, gene camA, UniProt P16640, EC 1.18.1.5
  2 reduced [2Fe-2S]-[putidaredoxin] + NAD(+) + H(+) = 2 oxidized [2Fe-2S]-[putidaredoxin] + NADH [RHEA:33063] PMID:12011076
  Cofactors: FAD
  Function: The oxidation of camphor by cytochrome P450-CAM CamC requires the participation of the flavoprotein, putidaredoxin reductase CamA, and the iron-sulfur protein, putidaredoxin CamB, to mediate the transfer of electrons from NADH to P450 for oxygen activation.
Member: Camphor 5-monooxygenase, gene camC, UniProt P00183, EC 1.14.15.1
  2 reduced [2Fe-2S]-[putidaredoxin] + (1R,4R)-camphor + O2 + 2 H(+) = (1R,4R,5R)-5-hydroxycamphor + 2 oxidized [2Fe-2S]-[putidaredoxin] + H2O [RHEA:13525]
  Cofactors: heme
  Location: Cytoplasm
Member: 5-exo-hydroxycamphor dehydrogenase, gene camD, UniProt P09347, EC 1.1.1.327
  (1R,4R,5R)-5-hydroxycamphor + NAD(+) = (1R,4R)-bornane-2,5-dione + NADH + H(+) [RHEA:32879] PMID:4351810
  Cofactors: Zn(2+)
Member: 2,5-diketocamphane 1,2-monooxygenase 2, gene camE25-2, UniProt M5AWY0, EC 1.14.14.108
  (1R,4R)-bornane-2,5-dione + FMNH2 + O2 = (1R,4R)-5-oxo-1,2-campholide + FMN + H2O + H(+) [RHEA:34415]
  Evidence for the pathway: by similarity
Member: 2,5-diketocamphane 1,2-monooxygenase 1, gene camP, UniProt Q6STM1, EC 1.14.14.108
  (1R,4R)-bornane-2,5-dione + FMNH2 + O2 = (1R,4R)-5-oxo-1,2-campholide + FMN + H2O + H(+) [RHEA:34415] PMID:3944058
  Evidence for the pathway: curator inference (PMID:3944058, PMID:8515237)
Member: 2-oxo-Delta(3)-4,5,5-trimethylcyclopentenylacetyl-CoA monooxygenase, gene otemo, UniProt H3JQW0, EC 1.14.13.160
  [(1R)-2,2,3-trimethyl-5-oxocyclopent-3-enyl]acetyl-CoA + NADPH + O2 + H(+) = [(2R)-3,3,4-trimethyl-6-oxo-3,6-dihydro-1H-pyran-2-yl]acetyl-CoA + NADP(+) + H2O [RHEA:33015] PMID:22286514, PMID:6848481
  Cofactors: FAD
